# uridylate cyclase
EC 4.6.1.26
Class: Lyases > Phosphorus-oxygen lyases > Phosphorus-oxygen lyases (only sub-subclass identified to date)
Systematic name: UTP diphosphate-lyase (cyclizing; 3',5'-cyclic-UMP-forming)
Also called: pycC (gene name) (ambiguous)

Reaction
- UTP = 3',5'-cyclic UMP + diphosphate

Reactions in KEGG
- UTP <=> 3',5'-Cyclic UMP + Diphosphate (R12998)

Substrates
- UTP

Products
- 3',5'-cyclic UMP; diphosphate

Pathways
- Pyrimidine metabolism (map00240)

Comment
- The enzyme, found in bacteria and archaea, forms cUMP, which functions as a second messenger in bacterial immunity against viruses. The enzyme is synthesized following phage infection and activates immune effectors that execute an antiviral response.

Orthologs
- uridylate cyclase (pycC, K27603)

History
- EC 4.6.1.26 created 2022

References
- Tal N et al. Cyclic CMP and cyclic UMP mediate bacterial immunity against phages. Cell 184:5728-5739.e16 (2021) PMID:34644530
